BioModels BIOMD0000000544: Qi2013 - IL-6 and IFN crosstalk model (part 2 of 2)

Organism: cellular organisms
Publication: PMID 23384097
Annotated as: GO:0070102, GO:0060333, Reactome REACT_25078, Reactome REACT_27307, GO:0019221

Qi2013 - IL-6 and IFN crosstalk model
This model [BIOMD0000000544]
describes the crosstalk between IFN-gamma and IL-6 induced signalling; it aims to outline mechanisms and factors that may control the interaction between both signalling pathways, discussing a role of heterodimer formation in signalling dysfunction.
To account for the possibility of different IFNR and gp130 binding sites for STAT1 and STAT3, model 1 [BIOMD0000000543] assumes that there is no competition between STAT1 and STAT3 for the receptor complexes (includes two extra reactions).
The reverse of this is true in model 2 [BIOMD0000000544] where it generally is assumed that there is competition between STAT1 and STAT3 for the receptor complexes.
This model is described in the article:
Elucidating the crosstalk mechanism between IFN-gamma and IL-6 via mathematical modelling.
Qi YF, Huang YX, Wang HY, Zhang Y, Bao YL, Sun LG, Wu Y, Yu CL, Song ZB, Zheng LH, Sun Y, Wang GN, Li YX.
BMC Bioinformatics 2013; 14: 41
Abstract:
BACKGROUND: Interferon-gamma (IFN-gamma) and interleukin-6 (IL-6) are multifunctional cytokines that regulate immune responses, cell proliferation, and tumour development and progression, which frequently have functionally opposing roles. The cellular responses to both cytokines are activated via the Janus kinase/signal transducer and activator of transcription (JAK/STAT) pathway. During the past 10 years, the crosstalk mechanism between the IFN-gamma and IL-6 pathways has been studied widely and several biological hypotheses have been proposed, but the kinetics and detailed crosstalk mechanism remain unclear. RESULTS: Using established mathematical models and new experimental observations of the crosstalk between the IFN-gamma and IL-6 pathways, we constructed a new crosstalk model that considers three possible crosstalk levels: (1) the competition between STAT1 and STAT3 for common receptor docking sites; (2) the mutual negative regulation between SOCS1 and SOCS3; and (3) the negative regulatory effects of the formation of STAT1/3 heterodimers. A number of simulations were tested to explore the consequences of cross-regulation between the two pathways. The simulation results agreed well with the experimental data, thereby demonstrating the effectiveness and correctness of the model. CONCLUSION: In this study, we developed a crosstalk model of the IFN-gamma and IL-6 pathways to theoretically investigate their cross-regulation mechanism. The simulation experiments showed the importance of the three crosstalk levels between the two pathways. In particular, the unbalanced competition between STAT1 and STAT3 for IFNR and gp130 led to preferential activation of IFN-gamma and IL-6, while at the same time the formation of STAT1/3 heterodimers enhanced preferential signal transduction by sequestering a fraction of the activated STATs. The model provided a good explanation of the experimental observations and provided insights that may inform further research to facilitate a better understanding of the cross-regulation mechanism between the two pathways.

48. reaction-59: Raf* [Cell] + MEK [Cell] <=> MEK-Raf* [Cell]
   modifiers: Raf* [Cell], MEK [Cell], MEK-Raf* [Cell]
   rate = compartment_1 * (parameter_100 * species_44 * species_51 - parameter_101 * species_52)
49. reaction-6: 2 IL6-gp80-gp130-JAK [Cell] <=> (IL6-gp80-gp130-JAK)2 [Cell]
   modifiers: IL6-gp80-gp130-JAK [Cell], (IL6-gp80-gp130-JAK)2 [Cell]
   rate = compartment_1 * (parameter_11 * species_7^2 - parameter_12 * species_8)
50. reaction-60: MEK-Raf* [Cell] => MEK-P [Cell] + Raf* [Cell]
   modifier: MEK-Raf* [Cell]
   rate = compartment_1 * parameter_102 * species_52
51. reaction-61: Raf* [Cell] + MEK-P [Cell] <=> MEK-P-Raf* [Cell]
   modifiers: Raf* [Cell], MEK-P [Cell], MEK-P-Raf* [Cell]
   rate = compartment_1 * (parameter_103 * species_44 * species_53 - parameter_104 * species_54)
52. reaction-62: MEK-P-Raf* [Cell] => MEK-PP [Cell] + Raf* [Cell]
   modifier: MEK-P-Raf* [Cell]
   rate = compartment_1 * parameter_105 * species_54
53. reaction-63: MEK-PP [Cell] + Phosp2 [Cell] <=> MEK-PP-Phosp2 [Cell]
   modifiers: MEK-PP [Cell], Phosp2 [Cell], MEK-PP-Phosp2 [Cell]
   rate = compartment_1 * (parameter_106 * species_55 * species_57 - parameter_107 * species_56)
54. reaction-64: MEK-PP-Phosp2 [Cell] => Phosp2 [Cell] + MEK-P [Cell]
   modifier: MEK-PP-Phosp2 [Cell]
   rate = compartment_1 * parameter_108 * species_56
55. reaction-65: MEK-P [Cell] + Phosp2 [Cell] <=> MEK-P-Phosp2 [Cell]
   modifiers: MEK-P [Cell], Phosp2 [Cell], MEK-P-Phosp2 [Cell]
   rate = compartment_1 * (parameter_109 * species_53 * species_57 - parameter_110 * species_58)
56. reaction-66: MEK-P-Phosp2 [Cell] => Phosp2 [Cell] + MEK [Cell]
   modifier: MEK-P-Phosp2 [Cell]
   rate = compartment_1 * parameter_111 * species_58
57. reaction-67: MEK-PP [Cell] + ERK [Cell] <=> ERK-MEK-PP [Cell]
   modifiers: MEK-PP [Cell], ERK [Cell], ERK-MEK-PP [Cell]
   rate = compartment_1 * (parameter_112 * species_55 * species_59 - parameter_113 * species_60)
58. reaction-68: ERK-MEK-PP [Cell] => ERK-P [Cell] + MEK-PP [Cell]
   modifier: ERK-MEK-PP [Cell]
   rate = compartment_1 * parameter_114 * species_60
59. reaction-69: MEK-PP [Cell] + ERK-P [Cell] <=> ERK-P-MEK-PP [Cell]
   modifiers: MEK-PP [Cell], ERK-P [Cell], ERK-P-MEK-PP [Cell]
   rate = compartment_1 * (parameter_115 * species_55 * species_61 - parameter_116 * species_62)
60. reaction-7: (IL6-gp80-gp130-JAK)2 [Cell] => (IL6-gp80-gp130-JAK)2* [Cell]
   modifier: (IL6-gp80-gp130-JAK)2 [Cell]
   rate = compartment_1 * parameter_13 * species_8
61. reaction-70: ERK-P-MEK-PP [Cell] => ERK-PP [Cell] + MEK-PP [Cell]
   modifier: ERK-P-MEK-PP [Cell]
   rate = compartment_1 * parameter_117 * species_62
62. reaction-71: ERK-PP [Cell] + Phosp3 [Cell] <=> ERK-PP-Phosp3 [Cell]
   modifiers: ERK-PP [Cell], Phosp3 [Cell], ERK-PP-Phosp3 [Cell]
   rate = compartment_1 * (parameter_118 * species_63 * species_64 - parameter_119 * species_65)
63. reaction-72: ERK-PP-Phosp3 [Cell] => Phosp3 [Cell] + ERK-P [Cell]
   modifier: ERK-PP-Phosp3 [Cell]
   rate = compartment_1 * parameter_120 * species_65
64. reaction-73: ERK-P [Cell] + Phosp3 [Cell] <=> ERK-P-Phosp3 [Cell]
   modifiers: ERK-P [Cell], Phosp3 [Cell], ERK-P-Phosp3 [Cell]
   rate = compartment_1 * (parameter_121 * species_61 * species_64 - parameter_122 * species_66)
65. reaction-74: ERK-P-Phosp3 [Cell] => Phosp3 [Cell] + ERK [Cell]
   modifier: ERK-P-Phosp3 [Cell]
   rate = compartment_1 * parameter_123 * species_66
66. reaction-75: CEBPi [Cell] => CEBP [Cell]
   modifiers: ERK-PP [Cell] (raises the rate), CEBPi [Cell]
   rate = compartment_1 * function_activation(parameter_124, species_63, species_74, parameter_125)
67. reaction-76: CEBP [Cell] => CEBPi [Cell]
   modifier: CEBP [Cell]
   rate = compartment_1 * parameter_126 * species_75
68. reaction-77: 2 CEBP [Cell] <=> CEBPn [Cell]
   modifiers: CEBP [Cell], CEBPn [Cell]
   rate = compartment_1 * (parameter_127 * species_75^2 - parameter_128 * species_76)
69. reaction-8: (IL6-gp80-gp130-JAK)2* [Cell] + STAT3C [Cell] <=> (IL6-gp80-gp130-JAK)2*-STAT3C [Cell]
   modifiers: (IL6-gp80-gp130-JAK)2* [Cell], STAT3C [Cell], (IL6-gp80-gp130-JAK)2*-STAT3C [Cell]
   rate = compartment_1 * (parameter_14 * species_9 * species_11 - parameter_15 * species_10)
70. reaction-9: (IL6-gp80-gp130-JAK)2*-STAT3C [Cell] => (IL6-gp80-gp130-JAK)2* [Cell] + STAT3C* [Cell]
   modifier: (IL6-gp80-gp130-JAK)2*-STAT3C [Cell]
   rate = compartment_1 * parameter_16 * species_10
71. reaction-v1: JAK(IFN) [Cell] + R [Cell] <=> R-JAK [Cell]
   modifiers: JAK(IFN) [Cell], R [Cell], R-JAK [Cell]
   rate = compartment_1 * (parameter_129 * species_5 * species_107 - parameter_130 * species_78)
72. reaction-v10: (IFN-R-JAK)2*-SHP2 [Cell] => (IFN-R-JAK)2 [Cell] + SHP2 [Cell]
   modifier: (IFN-R-JAK)2*-SHP2 [Cell]
   rate = compartment_1 * parameter_145 * species_88
73. reaction-v11: STAT1C* [Cell] + PP1 [Cell] <=> PP1-STAT1C* [Cell]
   modifiers: STAT1C* [Cell], PP1 [Cell], PP1-STAT1C* [Cell]
   rate = compartment_1 * (parameter_146 * species_85 * species_20 - parameter_147 * species_90)
74. reaction-v12: PP1-STAT1C* [Cell] => STAT1C [Cell] + PP1 [Cell]
   modifier: PP1-STAT1C* [Cell]
   rate = compartment_1 * parameter_148 * species_90
75. reaction-v13: STAT1C [Cell] + STAT1C* [Cell] <=> STAT1C-STAT1C* [Cell]
   modifiers: STAT1C [Cell], STAT1C* [Cell], STAT1C-STAT1C* [Cell]
   rate = compartment_1 * (parameter_149 * species_84 * species_85 - parameter_150 * species_91)
76. reaction-v14: (STAT1C*)2 [Cell] => (STAT1N*)2 [Nucluse1]
   modifier: (STAT1C*)2 [Cell]
   rate = parameter_151 * species_87
77. reaction-v15: STAT1N* [Nucluse1] + PP2 [Nucluse2] <=> PP2-STAT1N* [Nucluse1]
   modifiers: PP2 [Nucluse2], PP2-STAT1N* [Nucluse1], STAT1N* [Nucluse1]
   rate = function_4(c2, parameter_152, parameter_153, species_24, species_94, species_95)
78. reaction-v16: PP2-STAT1N* [Nucluse1] => STAT1N [Nucluse1] + PP2 [Nucluse2]
   modifier: PP2-STAT1N* [Nucluse1]
   rate = function_5(c2, parameter_155, species_94)
79. reaction-v17: STAT1N [Nucluse1] => STAT1C [Cell]
   modifier: STAT1N [Nucluse1]
   rate = parameter_154 * species_96
80. reaction-v18: (nothing) => mRNA-SOCS1N [Nucluse1]
   modifiers: (STAT1N*)2 [Nucluse1] (raises the rate)
   rate = c2 * function_6(parameter_156, parameter_157, species_92)
81. reaction-v19: mRNA-SOCS1N [Nucluse1] => mRNA-SOCS1C [Cell]
   modifier: mRNA-SOCS1N [Nucluse1]
   rate = parameter_158 * species_97
82. reaction-v2: IFN [Extracellular] + R-JAK [Cell] <=> IFN-R-JAK [Cell]
   modifiers: IFN [Extracellular], R-JAK [Cell], IFN-R-JAK [Cell]
   rate = parameter_131 * species_79 * species_78 - parameter_132 * species_80
83. reaction-v20: (nothing) => SOCS1 [Cell]
   modifiers: mRNA-SOCS1C [Cell] (raises the rate)
   rate = compartment_1 * function_7(parameter_159, species_98)
84. reaction-v21: SOCS1 [Cell] + (IFN-R-JAK)2* [Cell] <=> (IFN-R-JAK)2*-SOCS1 [Cell]
   modifiers: SOCS1 [Cell], (IFN-R-JAK)2* [Cell], (IFN-R-JAK)2*-SOCS1 [Cell]
   rate = compartment_1 * (parameter_160 * species_99 * species_82 - parameter_161 * species_100)
85. reaction-v22: mRNA-SOCS1C [Cell] => (nothing)
   modifier: mRNA-SOCS1C [Cell]
   rate = compartment_1 * parameter_162 * species_98
86. reaction-v23: SOCS1 [Cell] => (nothing)
   modifier: SOCS1 [Cell]
   rate = compartment_1 * parameter_163 * species_99
87. reaction-v24: (STAT1C*)2 [Cell] + PP1 [Cell] <=> PP1-(STAT1C*)2 [Cell]
   modifiers: (STAT1C*)2 [Cell], PP1 [Cell], PP1-(STAT1C*)2 [Cell]
   rate = compartment_1 * (parameter_164 * species_87 * species_20 - parameter_165 * species_101)
88. reaction-v25: PP1-(STAT1C*)2 [Cell] => STAT1C-STAT1C* [Cell] + PP1 [Cell]
   modifier: PP1-(STAT1C*)2 [Cell]
   rate = compartment_1 * parameter_166 * species_101
89. reaction-v26: 2 STAT1N* [Nucluse1] <=> (STAT1N*)2 [Nucluse1]
   modifiers: STAT1N* [Nucluse1], (STAT1N*)2 [Nucluse1]
   rate = c2 * (parameter_167 * species_95^2 - parameter_168 * species_92)
90. reaction-v27: (STAT1N*)2 [Nucluse1] + PP2 [Nucluse2] <=> PP2-(STAT1N*)2 [Nucluse1]
   modifiers: PP2-(STAT1N*)2 [Nucluse1], PP2 [Nucluse2], (STAT1N*)2 [Nucluse1]
   rate = function_8(c2, parameter_169, parameter_170, species_102, species_24, species_92)
91. reaction-v28: PP2-(STAT1N*)2 [Nucluse1] => STAT1N-STAT1N* [Nucluse1] + PP2 [Nucluse2]
   modifier: PP2-(STAT1N*)2 [Nucluse1]
   rate = function_9(c2, parameter_171, species_102)
92. reaction-v29: STAT1N [Nucluse1] + STAT1N* [Nucluse1] <=> STAT1N-STAT1N* [Nucluse1]
   modifiers: STAT1N [Nucluse1], STAT1N* [Nucluse1], STAT1N-STAT1N* [Nucluse1]
   rate = c2 * (parameter_172 * species_96 * species_95 - parameter_173 * species_103)
93. reaction-v3: 2 IFN-R-JAK [Cell] <=> (IFN-R-JAK)2 [Cell]
   modifiers: IFN-R-JAK [Cell], (IFN-R-JAK)2 [Cell]
   rate = compartment_1 * (parameter_133 * species_80^2 - parameter_134 * species_81)
94. reaction-v30: STAT1C [Cell] + (IFN-R-JAK)2*-SOCS1 [Cell] <=> (IFN-R-JAK)2*-STAT1C-SOCS1 [Cell]
   modifiers: STAT1C [Cell], (IFN-R-JAK)2*-SOCS1 [Cell], (IFN-R-JAK)2*-STAT1C-SOCS1 [Cell]
   rate = compartment_1 * (parameter_174 * species_84 * species_100 - parameter_175 * species_104)
95. reaction-v31: SHP2 [Cell] + (IFN-R-JAK)2*-STAT1C-SOCS1 [Cell] <=> (IFN-R-JAK)2*-STAT1C-SHP2-SOCS1 [Cell]
   modifiers: SHP2 [Cell], (IFN-R-JAK)2*-STAT1C-SOCS1 [Cell], (IFN-R-JAK)2*-STAT1C-SHP2-SOCS1 [Cell]
   rate = compartment_1 * (parameter_176 * species_108 * species_104 - parameter_177 * species_105)
96. reaction-v32: (IFN-R-JAK)2*-STAT1C-SHP2-SOCS1 [Cell] => SOCS1 [Cell] + (IFN-R-JAK)2 [Cell] + STAT1C [Cell] + SHP2 [Cell]
   modifier: (IFN-R-JAK)2*-STAT1C-SHP2-SOCS1 [Cell]
   rate = compartment_1 * parameter_178 * species_105
97. reaction-v33: (IFN-R-JAK)2*-STAT1C-SHP2-SOCS1 [Cell] => SOCS1 [Cell] + (IFN-R-JAK)2*-STAT1C-SHP2 [Cell]
   modifier: (IFN-R-JAK)2*-STAT1C-SHP2-SOCS1 [Cell]
   rate = compartment_1 * parameter_179 * species_105
98. reaction-v4: (IFN-R-JAK)2 [Cell] => (IFN-R-JAK)2* [Cell]
   modifier: (IFN-R-JAK)2 [Cell]
   rate = compartment_1 * parameter_135 * species_81
99. reaction-v5: (IFN-R-JAK)2* [Cell] + STAT1C [Cell] <=> (IFN-R-JAK)2*-STAT1C [Cell]
   modifiers: (IFN-R-JAK)2* [Cell], STAT1C [Cell], (IFN-R-JAK)2*-STAT1C [Cell]
   rate = compartment_1 * (parameter_136 * species_82 * species_84 - parameter_137 * species_83)
100. reaction-v6: (IFN-R-JAK)2*-STAT1C [Cell] => (IFN-R-JAK)2* [Cell] + STAT1C* [Cell]
   modifier: (IFN-R-JAK)2*-STAT1C [Cell]
   rate = compartment_1 * parameter_138 * species_83
101. reaction-v7: (IFN-R-JAK)2* [Cell] + STAT1C* [Cell] <=> (IFN-R-JAK)2*-STAT1C* [Cell]
   modifiers: (IFN-R-JAK)2* [Cell], STAT1C* [Cell], (IFN-R-JAK)2*-STAT1C* [Cell]
   rate = compartment_1 * (parameter_139 * species_82 * species_85 - parameter_140 * species_86)
102. reaction-v8: 2 STAT1C* [Cell] <=> (STAT1C*)2 [Cell]
   modifiers: STAT1C* [Cell], (STAT1C*)2 [Cell]
   rate = compartment_1 * (parameter_141 * species_85^2 - parameter_142 * species_87)
103. reaction-v9: (IFN-R-JAK)2* [Cell] + SHP2 [Cell] <=> (IFN-R-JAK)2*-SHP2 [Cell]
   modifiers: (IFN-R-JAK)2* [Cell], SHP2 [Cell], (IFN-R-JAK)2*-SHP2 [Cell]
   rate = compartment_1 * (parameter_143 * species_82 * species_108 - parameter_144 * species_88)
104. reaction_n1: (IFN-R-JAK)2* [Cell] + STAT3C [Cell] <=> (IFN-R-JAK)2*-STAT3C [Cell]
   modifiers: (IFN-R-JAK)2* [Cell], STAT3C [Cell], (IFN-R-JAK)2*-STAT3C [Cell]
   rate = compartment_1 * (parameter_221 * species_82 * species_11 - parameter_222 * s118)
105. reaction_n10: STAT1C*-STAT3C* [Cell] => STAT1N*-STAT3N* [Cell]
   modifier: STAT1C*-STAT3C* [Cell]
   rate = compartment_1 * parameter_237 * s120
106. reaction_n11: PP1 [Cell] + STAT1C*-STAT3C* [Cell] <=> PP1-STAT1C*-STAT3C* [Cell]
   modifiers: PP1 [Cell], STAT1C*-STAT3C* [Cell], PP1-STAT1C*-STAT3C* [Cell]
   rate = compartment_1 * (parameter_238 * species_20 * s120 - parameter_239 * s135)
107. reaction_n12: STAT1N*-STAT3N* [Cell] + PP2 [Nucluse2] <=> PP2-STAT1N*-STAT3N* [Cell]
   modifiers: STAT1N*-STAT3N* [Cell], PP2 [Nucluse2], PP2-STAT1N*-STAT3N* [Cell]
   rate = parameter_240 * s122 * species_24 - parameter_241 * s126
108. reaction_n2: (IFN-R-JAK)2*-STAT3C [Cell] => STAT3C* [Cell] + (IFN-R-JAK)2* [Cell]
   modifier: (IFN-R-JAK)2*-STAT3C [Cell]
   rate = compartment_1 * parameter_223 * s118
109. reaction_n3: STAT3C* [Cell] + (IFN-R-JAK)2* [Cell] <=> (IFN-R-JAK)2*-STAT3C* [Cell]
   modifiers: STAT3C* [Cell], (IFN-R-JAK)2* [Cell], (IFN-R-JAK)2*-STAT3C* [Cell]
   rate = compartment_1 * (parameter_224 * species_12 * species_82 - parameter_225 * s119)
110. reaction_n4: (IL6-gp80-gp130-JAK)2* [Cell] + STAT1C [Cell] <=> (IL6-gp80-gp130-JAK)2*-STAT1 [Cell]
   modifiers: (IL6-gp80-gp130-JAK)2* [Cell], STAT1C [Cell], (IL6-gp80-gp130-JAK)2*-STAT1 [Cell]
   rate = compartment_1 * (parameter_226 * species_9 * species_84 - parameter_227 * s138)
111. reaction_n5: (IL6-gp80-gp130-JAK)2*-STAT1 [Cell] => (IL6-gp80-gp130-JAK)2* [Cell] + STAT1C* [Cell]
   modifier: (IL6-gp80-gp130-JAK)2*-STAT1 [Cell]
   rate = compartment_1 * parameter_228 * s138
112. reaction_n6: STAT1C* [Cell] + (IL6-gp80-gp130-JAK)2* [Cell] <=> (IL6-gp80-gp130-JAK)2*-STAT1* [Cell]
   modifiers: STAT1C* [Cell], (IL6-gp80-gp130-JAK)2* [Cell], (IL6-gp80-gp130-JAK)2*-STAT1* [Cell]
   rate = compartment_1 * (parameter_229 * species_85 * species_9 - parameter_230 * s139)
113. reaction_n7: (nothing) => mRNA-SOCS3N [Nucluse2]
   modifiers: (STAT1N*)2 [Nucluse1] (raises the rate)
   rate = c3 * function_4_reaction_n7_1(parameter_231, parameter_232, species_92)
114. reaction_n8: STAT3C* [Cell] + STAT1C* [Cell] <=> STAT1C*-STAT3C* [Cell]
   modifiers: STAT3C* [Cell], STAT1C* [Cell], STAT1C*-STAT3C* [Cell]
   rate = compartment_1 * (parameter_233 * species_12 * species_85 - parameter_234 * s120)
115. reaction_n9: STAT3N* [Nucluse2] + STAT1N* [Nucluse1] <=> STAT1N*-STAT3N* [Cell]
   modifiers: STAT3N* [Nucluse2], STAT1N* [Nucluse1], STAT1N*-STAT3N* [Cell]
   rate = parameter_235 * species_26 * species_95 - parameter_236 * s122
116. reaction_n13: PP1-STAT1C*-STAT3C* [Cell] => PP1 [Cell] + STAT3C* [Cell] + STAT1C [Cell]
   modifier: PP1-STAT1C*-STAT3C* [Cell]
   rate = compartment_1 * parameter_242 * s135
117. reaction_n14: PP1-STAT1C*-STAT3C* [Cell] => STAT1C* [Cell] + STAT3C [Cell] + PP1 [Cell]
   modifier: PP1-STAT1C*-STAT3C* [Cell]
   rate = compartment_1 * parameter_243 * s135
118. reaction_n15: PP2-STAT1N*-STAT3N* [Cell] => STAT3N* [Nucluse2] + PP2 [Nucluse2] + STAT1N [Nucluse1]
   modifier: PP2-STAT1N*-STAT3N* [Cell]
   rate = parameter_244 * s126
119. reaction_n16: PP2-STAT1N*-STAT3N* [Cell] => STAT1N* [Nucluse1] + STAT3N [Nucluse2] + PP2 [Nucluse2]
   modifier: PP2-STAT1N*-STAT3N* [Cell]
   rate = parameter_245 * s126

Rules and equations
- s137 = s119 + species_13 + s135 + 2 * species_22 + species_21 + s126 + 2 * species_25 + species_27 + s120 + s122 + 2 * species_14 + species_12 + species_18 + 2 * species_23 + species_26 + species_29
- s136 = species_86 + 2 * species_101 + s135 + species_90 + 2 * species_102 + s126 + species_94 + 2 * species_87 + s120 + species_85 + species_91 + 2 * species_92 + s122 + species_95 + species_103 + s139

Functions
- function_3(substrate, Km, V) = V * substrate / (Km + substrate)
- function_2(parameter_55, species_31) = parameter_55 * species_31
- function_1(parameter_52, parameter_53, species_23) = parameter_52 * species_23 / (parameter_53 + species_23)
- function_4(c2, parameter_152, parameter_153, species_24, species_94, species_95) = c2 * (parameter_152 * species_24 * species_95 - parameter_153 * species_94)
- function_5(c2, parameter_155, species_94) = c2 * parameter_155 * species_94
- function_6(parameter_156, parameter_157, species_92) = parameter_156 * species_92 / (parameter_157 + species_92)
- function_7(parameter_159, species_98) = parameter_159 * species_98
- function_8(c2, parameter_169, parameter_170, species_102, species_24, species_92) = c2 * (parameter_169 * species_24 * species_92 - parameter_170 * species_102)
- function_9(c2, parameter_171, species_102) = c2 * parameter_171 * species_102
- function_4_reaction_n7_1(parameter_231, parameter_232, species_92) = parameter_231 * species_92 / (parameter_232 + species_92)
- function_activation(v, a, b, k) = v * a * b / (b + k)

Parameters
parameter_1 (k1f) = 0.1; parameter_2 (k1r) = 0.05; parameter_3 (k2f) = 0.1; parameter_4 (k2r) = 0.05; parameter_5 (k3f) = 0.02; parameter_6 (k3r) = 0.02; parameter_11 (k6f) = 0.04; parameter_12 (k6r) = 0.2; parameter_13 (k7) = 0.005; parameter_14 (k8f) = 0.008; parameter_15 (k8r) = 0.8; parameter_16 (k9) = 0.4
parameter_17 (k10f) = 0.005; parameter_18 (k10r) = 0.5; parameter_27 (k16f) = 0.02; parameter_28 (k16r) = 0.1; parameter_29 (k17f) = 0.001; parameter_30 (k17r) = 0.2; parameter_31 (k18) = 0.003; parameter_32 (k19f) = 0.001; parameter_33 (k19r) = 0.2; parameter_34 (k20) = 0.003; parameter_35 (k21f) = 0.001; parameter_36 (k21r) = 0.2
parameter_37 (k22) = 0.003; parameter_38 (k23f) = 2e-07; parameter_39 (k23r) = 0.2; parameter_40 (k24) = 0.005; parameter_41 (k25f) = 0.1; parameter_42 (k25r) = 0.02; parameter_43 (k26f) = 0.001; parameter_44 (k26r) = 0.2; parameter_45 (k27) = 0.005; parameter_46 (k28f) = 0.001; parameter_47 (k28r) = 0.2; parameter_48 (k29) = 0.005
parameter_49 (k30f) = 0.2; parameter_50 (k30r) = 2e-07; parameter_51 (k31) = 0.05; parameter_52 (k32f) = 0.01; parameter_53 (k32r) = 400; parameter_54 (k33) = 0.001; parameter_55 (k34) = 0.01; parameter_56 (k35f) = 5; parameter_57 (k35r) = 0.1; parameter_58 (k36) = 0.0005; parameter_59 (k37) = 0.0006; parameter_60 (k38) = 0.003
parameter_61 (k39f) = 6; parameter_62 (k39r) = 0.06; parameter_63 (k40f) = 0.01; parameter_64 (k40r) = 0.55; parameter_65 (k41f) = 0.01; parameter_66 (k41r) = 0.0214; parameter_67 (k42f) = 0.015; parameter_68 (k42r) = 1.3; parameter_69 (k43f) = 0.5; parameter_70 (k43r) = 0.0001; parameter_71 (k44f) = 0.001; parameter_72 (k44r) = 0.0053
parameter_73 (k45f) = 1; parameter_74 (k45r) = 0.0007; parameter_75 (k46f) = 0.0079; parameter_76 (k46r) = 0.4; parameter_77 (k47f) = 0.023; parameter_78 (k47r) = 0.00022; parameter_79 (k48f) = 0.47; parameter_80 (k48r) = 0.000245; parameter_81 (k49f) = 0.3; parameter_82 (k49r) = 0.021; parameter_83 (k50f) = 0.0015; parameter_84 (k50r) = 0.0045
parameter_85 (k51f) = 1.7; parameter_86 (k51r) = 340; parameter_87 (k52f) = 0.3; parameter_88 (k52r) = 0.0009; parameter_89 (k53f) = 0.01; parameter_90 (k53r) = 0.55; parameter_91 (k54f) = 0.3; parameter_92 (k54r) = 0.0009; parameter_93 (k55f) = 0.03; parameter_94 (k55r) = 0.064; parameter_95 (k56f) = 0.03; parameter_96 (k56r) = 0.0429
parameter_97 (k57f) = 0.0717; parameter_98 (k57r) = 0.2; parameter_99 (k58) = 1; parameter_100 (k59f) = 0.011; parameter_101 (k59r) = 0.001833; parameter_102 (k60) = 3.5; parameter_103 (k61f) = 0.011; parameter_104 (k61r) = 0.001833; parameter_105 (k62) = 2.9; parameter_106 (k63f) = 0.0143; parameter_107 (k63r) = 0.8; parameter_108 (k64) = 0.058
parameter_109 (k65f) = 0.00025; parameter_110 (k65r) = 0.5; parameter_111 (k66) = 0.058; parameter_112 (k67f) = 0.00011; parameter_113 (k67r) = 0.033; parameter_114 (k68) = 16; parameter_115 (k69f) = 0.00011; parameter_116 (k69r) = 0.033; parameter_117 (k70) = 6.7; parameter_118 (k71f) = 0.014; parameter_119 (k71r) = 0.6; parameter_120 (k72) = 0.27
parameter_121 (k73f) = 0.005; parameter_122 (k73r) = 0.5; parameter_123 (k74) = 0.3; parameter_124 (k75f) = 0.2335; parameter_125 (k75r) = 20000; parameter_126 (k76) = 0.0388; parameter_127 (k77f) = 0.9854; parameter_128 (k77r) = 0.0009; parameter_129 (kf1) = 0.1; parameter_130 (kb1) = 0.05; parameter_131 (kf2) = 0.02; parameter_132 (kb2) = 0.02
parameter_133 (kf3) = 0.04; parameter_134 (kb3) = 0.2; parameter_135 (kf4) = 0.005; parameter_136 (kf5) = 0.008; parameter_137 (kb5) = 0.8; parameter_138 (kf6) = 0.4; parameter_139 (kf7) = 0.005; parameter_140 (kb7) = 0.5; parameter_141 (kf8) = 0.02; parameter_142 (kb8) = 0.1; parameter_143 (kf9) = 0.001; parameter_144 (kb9) = 0.2
parameter_145 (kf10) = 0.003; parameter_146 (kf11) = 0.001; parameter_147 (kb11) = 0.2; parameter_148 (kf12) = 0.003; parameter_149 (kf13) = 2e-07; parameter_150 (kb13) = 0.2; parameter_151 (kf14) = 0.005; parameter_152 (kf15) = 0.001; parameter_153 (kb15) = 0.2; parameter_154 (kf17) = 0.05; parameter_155 (kf16) = 0.005; parameter_156 (k18a) = 0.01
parameter_157 (k18b) = 400; parameter_158 (kf19) = 0.001; parameter_159 (kf20) = 0.01; parameter_160 (kf21) = 0.02; parameter_161 (kb21) = 0.1; parameter_162 (kf22) = 0.0005; parameter_163 (kf23) = 0.0005; parameter_164 (kf24) = 0.001; parameter_165 (kb24) = 0.2; parameter_166 (kf25) = 0.003; parameter_167 (kf26) = 0.005; parameter_168 (kb26) = 0.5
parameter_169 (kf27) = 0.001; parameter_170 (kb27) = 0.2; parameter_171 (kf28) = 0.005; parameter_172 (kf29) = 2e-07; parameter_173 (kb29) = 0.2; parameter_174 (kf30) = 0.008; parameter_175 (kb30) = 0.8; parameter_176 (kf31) = 0.001; parameter_177 (kb31) = 0.2; parameter_178 (kf32) = 0.003; parameter_179 (kf33) = 0.0005; parameter_221 (n_kf1) = 0.001
parameter_222 (n_kr1) = 7.99942; parameter_223 (n_k2) = 3.99999; parameter_224 (n_kf3) = 0.000509534; parameter_225 (n_kr3) = 4.98277; parameter_226 (n_kf4) = 0.002; parameter_227 (n_kr4) = 7.99457; parameter_228 (n_k5) = 3.99999; parameter_229 (n_kf6) = 0.000501092; parameter_230 (n_kr6) = 4.99205; parameter_231 (n_kf7) = 0.001; parameter_232 (n_kr7) = 400; parameter_233 (n_kf8) = 0.02
parameter_234 (n_kr8) = 0.1; parameter_235 (n_kf9) = 0.02; parameter_236 (n_kr9) = 0.1; parameter_237 (n_k10) = 0.005; parameter_238 (n_kf11) = 0.001; parameter_239 (n_kr11) = 0.2; parameter_240 (n_kf12) = 0.001; parameter_241 (n_kr12) = 0.2; parameter_242 (n_k13) = 0.0015; parameter_243 (n_k14) = 0.0015; parameter_244 (n_k15) = 0.0025; parameter_245 (n_k16) = 0.0025